MMP9-NEU1-TLR7 complex
Homo sapiens, CORUM

NEU1 sialidase and matrix metalloproteinase-9 cross-talk regulates nucleic acid-induced endosomal TOLL-like receptor-7 and -9 activation, cellular signaling and pro-inflammatory responses.

Functions: inflammatory response; Toll signaling pathway
Cell line: HEK-TLR7-HA cells
Purification: coimmunoprecipitation
Reference: PMID 23827939

Subunits (3):
- TLR7 (toll like receptor 7): Toll-like receptor 7
- MMP9 (matrix metallopeptidase 9): Matrix metalloproteinase-9
- NEU1 (neuraminidase 1): Sialidase-1
